MNXR206232: reaction in the MetaNetX namespace

Reaction: 1-Docosahexaenoylglycerophosphocholine [side 1] = 1-Docosahexaenoylglycerophosphocholine [side 2]
Mass and charge balanced. Transport between compartments.
Compounds:
- 1-Docosahexaenoylglycerophosphocholine (MNXM1560701; vmhM:pcholdoc_hs), C34H59NO7P, charge 1, SMILES CCCCCCC=CCC=CCC=CCC=CCC=CCC=CCCC(=O)OCC(O)COP(=O)(O)OCC[N+](C)(C)C

The same reaction in each source database:
- VMH PCHOLDOC_HSt1e: 1-Docosahexaenoylglycerophosphocholine [extracellular] => 1-Docosahexaenoylglycerophosphocholine [cytosol]
